translation initiation factor eIF2 assembly protein
KEGG ortholog K28153
Symbol: CDC123

## Functional classification
  KEGG Orthology (KO) > Brite Hierarchies > Protein families: genetic information processing > Translation factors
  Translation factors > Eukaryotic type > Initiation factors > Initiation associated factors

## Genes in model organisms
  Homo sapiens (human): CDC123
  Mus musculus (house mouse): Cdc123
  Saccharomyces cerevisiae (budding yeast): CDC123
  Arabidopsis thaliana (thale cress): EDA35
  Rattus norvegicus (rat): Cdc123
  Danio rerio (zebrafish): cdc123
  Schizosaccharomyces pombe (fission yeast): cdc123
  Oryza sativa japonica (Japanese rice): 136354865

## Cross-references
  GO: 0044183

## References
  Vanselow S et al. Stepwise assembly of the eukaryotic translation initiation factor 2 complex. J Biol Chem 298:101583 (2022) PMID:35031321
